HMOX1 (heme oxygenase (decycling) 1)
Signalling relations curated in SPIKE. Organism: Homo sapiens.

Upstream: HIF-1 activates (+) HMOX1 by transcription regulation [Hirota 2002, PMID 14517667]
Upstream: NFE2L2 activates (+) HMOX1 by transcription regulation [Jyrkk?nen 2008, PMID 18535259] [Liu 2008, PMID 18241676]
Upstream: BLVRA activates (+) HMOX1 by transcription regulation [Kravets 2004, PMID 14988408]